Enzyme: RAF
Species: Homo sapiens
Database: iPTMnet

Substrates (phosphorylation sites) (2):
- MAP2K2 (mitogen-activated protein kinase kinase 2): S222 (UniProt); PMID 10409742
- MYC (MYC proto-oncogene, bHLH transcription factor): T23 (UniProt); PMID 9315742
